Reaction catalysed:
- 1D-1-guanidino-3-amino-1,3-dideoxy-scyllo-inositol + pyruvate = 1D-1-guanidino-1-deoxy-3-dehydro-scyllo-inositol + L-alanine
Rhea reactions: 1D-1-guanidino-3-amino-1,3-dideoxy-scyllo-inositol + pyruvate = 1D-1-guanidino-1-deoxy-3-dehydro-scyllo-inositol + L-alanine (RHEA:15497)

This is EC 2.6.1.56, 1D-1-guanidino-3-amino-1,3-dideoxy-scyllo-inositol transaminase.
Other names: 1D-1-guanidino-3-amino-1,3-dideoxy-scyllo-inositol aminotransferase
Class: Transferases (EC 2.-.-.-) > Transferring nitrogenous groups (EC 2.6.-.-) > Transaminases (EC 2.6.1.-)
Comments:
- L-Glutamate and L-glutamine can also act as amino donors.
